Reaction: H(+) (MNXM1) [side 1] + ADP (MNXM40333) [side 1] + AM1c-glucuronide (cyclosporine) (MNXM744612) [side 2] + phosphate (MNXM9) [side 1] = ATP (MNXM3) [side 1] + AM1c-glucuronide (cyclosporine) (MNXM744612) [side 1] + H2O (WATER) [side 1]
Mass and charge balanced. Transport between compartments.
Compounds:
- H(+) (MNXM1; mnx:PROTON), H, charge 1, SMILES [H+]
- ADP (MNXM40333; chebi:456216), C10H12N5O10P2, charge -3, SMILES NC1=NC=NC2=C1N=CN2[C@@H]1O[C@H](COP(=O)([O-])OP(=O)([O-])[O-])[C@@H](O)[C@H]1O
- AM1c-glucuronide (cyclosporine) (MNXM744612; biggM:am1cglc), C68H119N11O19, charge 0, SMILES CCC1NC(=O)C(C2OC(CCOC3OC(C(=O)O)C(O)C(O)C3O)CC2C)N(C)C(=O)C(C(C)C)N(C)C(=O)C(CC(C)C)N(C)C(=O)C(CC(C)C)N(C)C(=O)C(C)NC(=O)C(C)NC(=O)C(CC(C)C)N(C)C(=O)C(C(C)C)NC(=O)C(CC(C)C)N(C)C(=O)CN(C)C1=O
- phosphate (MNXM9; chebi:43474), HO4P, charge -2, SMILES [H]OP(=O)([O-])[O-]
- ATP (MNXM3; chebi:30616), C10H12N5O13P3, charge -4, SMILES NC1=NC=NC2=C1N=CN2[C@@H]1O[C@H](COP(=O)([O-])OP(=O)([O-])OP(=O)([O-])[O-])[C@@H](O)[C@H]1O
- H2O (WATER; mnx:WATER), H2O, charge 0, SMILES [H]O[H]

The same reaction in each source database:
- BiGG: ADP C10H12N5O10P2 [cytosol] + H+ [cytosol] + Phosphate [cytosol] + AM1c-glucuronide (cyclosporine) [extracellular] = ATP C10H12N5O13P3 [cytosol] + H2O H2O [cytosol] + AM1c-glucuronide (cyclosporine) [cytosol]
- VMH: Water [cytosol] + ATP [cytosol] + AM1c-glucuronide (cyclosporine) [cytosol] => h [cytosol] + ADP [cytosol] + hydrogenphosphate [cytosol] + AM1c-glucuronide (cyclosporine) [extracellular]

Names: Efflux of AM1c-glucuronide into bile

Source identifiers: BiGG AM1CGLCteb, VMH AM1CGLCteb
MetaNetX MNXR154624
